Pathway figure: Deep Look into the Program of Rapid Tumor Growth of Hepatocellular Carcinoma
Paper: A Deep Look into the Program of Rapid Tumor Growth of Hepatocellular Carcinoma. Jie Wang, et al. J Clin Transl Hepatol. 2021 Feb 28;9(1):22-31. PMC7868698, F2
Candidate Homo sapiens genes, from OCR of the figure and alias matching: REN, SI, SMC1B, ATM, MYC, RB1, TCO, ORC2

Caption: (A) Preservation of growth modules between different datasets. Each module is represented by the color-code and label. The left panel shows the composite statistic of preservation median rank. High median ranks indicated low preservation. The right panel shows preservation of the Zsummary statistic. (B) Enrichment of KEGG pathways in the green module. (C) The cell cycle pathway (hsa04110). The upper panel indicates the comparison between slow tumors and the adjacent cirrhotic tissues. The lower panel compares the fastest tumors with the slow tumors. Genes in red represent genes that were up-regulated, and blue represents genes that were down-regulated. The right panel highlights five effector circuits for the function output.
